MNXR196990: reaction in the MetaNetX namespace

Reaction: (2Z,4E)-2-hydroxy-6-oxo-(4-bromophenoxy)-hexa-2,4-dienoate + H(+) = 4-bromo-2,3-dihydroxydiphenyl ether + O2
Mass and charge balanced.
Compounds:
- (2Z,4E)-2-hydroxy-6-oxo-(4-bromophenoxy)-hexa-2,4-dienoate (MNXM1368555; seedM:cpd31680), C12H8BrO5, charge -1, SMILES O=C(CC=CC(=O)C(=O)[O-])OC1=CC=C(Br)C=C1
- H(+) (MNXM1; mnx:PROTON), H, charge 1, SMILES [H+]
- 4-bromo-2,3-dihydroxydiphenyl ether (MNXM164288; metacycM:CPD-18746), C12H9BrO3, charge 0, SMILES OC1=C(O)C(OC2=CC=CC=C2)=CC(Br)=C1
- O2 (MNXM735438; chebi:15379), O2, charge 0, SMILES O=O

The same reaction in each source database:
- ModelSEED rxn42954: O2 + 4-bromo-2,3-dihydroxydiphenyl ether = H+ + (2Z,4E)-2-hydroxy-6-oxo-(4-bromophenoxy)-hexa-2,4-dienoate
